Exosomes derived from dental pulp stem cells accelerate cutaneous wound healing by enhancing angiogenesis via the Cdc42/p38 MAPK pathway
Exosomes derived from dental pulp stem cells accelerate cutaneous wound healing by enhancing angiogenesis via the Cdc42/p38 MAPK pathway. Ziyu Zhou, et al. Int J Mol Med. 2022 Dec;50(6):143. PMC9662140, F6

Schematic diagram of the function of DPSC-Exos in accelerating cutaneous wound healing in mice by promoting the angiogenesis of HUVECs via the Cdc42/p38 MAPK signaling pathway. DPSC, dental pulp stem cell; Exo, exosome; HUVECs, human umbilical vein endothelial cells; MAPK, mitogen-activated protein kinase; Cdc42, cell division control protein 42; p-, phosphorylated.

Text mining of the figure suggests these Homo sapiens genes: AIMP2, CRK, MAPK14, MAPK1, GRAP2, AHSA1, POLDIP2, MAPK11, MAPK12, MAPK13, CDC42, HSPB1, HSPB2
